Pathophysiology and the Therapeutic Potential of Cannabinoids in Prostate Cancer
The Pathophysiology and the Therapeutic Potential of Cannabinoids in Prostate Cancer. Kanika Singh, et al. Cancers (Basel). 2021 Aug;13(16):4107. PMC8392233, F2

Signaling pathways activated by CB1 and CB2 receptors in prostate cancer cells. The coupling of Gi/o protein heteromers (αβγ subunits) reduce intracellular cyclic adenosine monophosphate (cAMP) levels by inhibiting adenyl cyclase activity. Downregulated protein kinase A (PKA) suppresses PKA mediated signaling events. On dissociation of the α and βγ subunits, phosphoinositol 3-kinase (PI3K) and protein kinase B are stimulated, which further induces the phosphorylation of mitogen activated protein kinase (MAPK). The CB1 receptor can switch G-protein coupling of Gi/o to Gs and Gq and activate several MAPKs such as ERK1/2, p38 and JNK under certain circumstances. CB1 also transduces non-G protein pathway signaling by activating β-arrestins. CB1-mediated signaling is dependent on the ligand and the sub-cellular environment. Arrows indicate stimulation/activation and blunted red arrows indicate inhibition.
